Relations of Homo sapiens MAPKAPK2 in PhosphoSitePlus, through Pathway Commons

MAPKAPK2 changes the state of AKT1 [PMID 8978681, 9228007, 9445477, 9690513, 9722592, 10377409 and 1248 more]; HSPB1 [PMID 1332886, 1730670, 7750577, 8626550, 9628874, 10383393 and 136 more].
MAPKAPK2 controls phosphorylation of AATF [PMID 22909821]; AGO2 [PMID 18476811, 19664994, 21071408, 21983960, 23186163, 23312004 and 14 more]; AKT1 [PMID 8978681, 9228007, 9445477, 9690513, 9722592, 10377409 and 1247 more]; ALOX5 [PMID 10779545, 11844797, 12205041, 12670876, 16165096, 18978352 and 3 more]; ARPC5 [PMID 12829704, 20068231, 23312004, 23911959, 24719451, 25159151 and 1 more]; BAG2 [PMID 15271996, 19651622, 20068231, 21406692, 24275569, 24670416 and 2 more]; BCL2L1 [PMID 12633850, 17369848, 18794113, 18974096, 19574224, 20363734 and 10 more]; BECN1 [PMID 20736484, 23878393, 25693418, 26994142, 29079782, 30057310 and 5 more]; CDC25B [PMID 11333986, 12400006, 15128871, 15150265, 15629715, 15908796 and 28 more]; CDC25C [PMID 7982962, 9278511, 9278512, 9543386, 9836640, 10681541 and 70 more]; CEP131 [PMID 18669648, 19369195, 19413330, 19690332, 20164059, 20363803 and 25 more]; COPS5 [PMID 34244488]; CREB1 [PMID 1545823, 2052361, 2573431, 7551568, 7608156, 7798217 and 138 more]; DAZL [PMID 27280388]; DDX5 [PMID 23482664]; EEF2K [PMID 12171600, 14709557, 15024086]; GJA1 [PMID 15605363, 15958277, 17551925, 17629739, 18047584, 18065522 and 25 more]; HNRNPA0 [PMID 17287340, 21983960, 23312004, 23749302, 26602816, 27184836 and 1 more]; HSF1 [PMID 15760475, 16278218, 21712546, 23312004, 23749302, 23911959 and 4 more]; HSPA1L [PMID 31642047]; HSPB1 [PMID 1332886, 1730670, 7750577, 8626550, 9628874, 10383393 and 136 more]; KRT18 [PMID 7523419, 8522590, 10623656, 11917136, 15368451, 16424149 and 23 more]; KRT20 [PMID 16554440, 16608857, 20724476, 24670416, 27251275]; LIMK1 [PMID 16456544, 24719451, 27251275]; LSP1 [PMID 8995217, 17001009, 17481585, 19367720, 19413330, 20058876 and 18 more].
MAPKAPK2 controls phosphorylation of MDM2 [PMID 11504915, 11715018, 11850850, 11960368, 11983168, 15001356 and 50 more]; MRTFA [PMID 18669648, 20363803, 21983960, 22424773, 22496350, 22964224 and 9 more]; NELFE [PMID 15302935, 16964243, 18187866, 18212344, 18452278, 18491316 and 57 more]; PARN [PMID 16964243, 18212344, 18669648, 19276368, 19362540, 19690332 and 24 more]; PDE4D [PMID 31209056]; PFKFB3 [PMID 9836440, 12065600, 15896703, 16115917, 18669648, 19276368 and 32 more]; PIAS1 [PMID 18669648, 23202365]; PLK1 [PMID 18695677, 20860994, 23749302, 25159151, 25850435]; POU5F1 [PMID 22474382, 23024368, 32409685, 33565603]; RBM7 [PMID 15302935, 16674116, 16964243, 18212344, 18669648, 18707149 and 28 more]; RCSD1 [PMID 15850461, 19367720, 19651622, 19690332, 20058876, 20166139 and 13 more]; RIPK1 [PMID 12887920, 16845370, 18408713, 18669648, 19362540, 21712546 and 34 more]; RPS6KA1 [PMID 11583116, 11752053, 12134064, 12138104, 12522140, 12562765 and 72 more]; RPS6KA3 [PMID 10980595, 12805238, 15206906, 17785202, 18156174, 18691976 and 17 more]; RTN4 [PMID 16095439]; SRF [PMID 1547771, 8413226, 10318869, 11859076, 12660819, 12684542 and 7 more]; TAB3 [PMID 18021073, 18669648, 23186163, 23749302, 27009840]; TH [PMID 1680128, 7901013, 9288946, 9553069, 9920892, 11359875 and 17 more]; TP53 [PMID 8327466, 10202145, 10570149, 10656795, 10673500, 10673501 and 108 more]; TRIM28 [PMID 15302935, 16083285, 16964243, 17287340, 17446864, 17494752 and 84 more]; TRIM29 [PMID 23312004, 24469230, 24719451, 26381412]; TSC2 [PMID 12582162, 17597835, 20015877, 20363803, 21712546, 21983960 and 9 more]; WNK4 [PMID 26732173]; YWHAZ [PMID 11956222, 12042314, 12861023, 16376338, 18559254, 19451227 and 5 more]; ZFP36L1 [PMID 15538381, 17030608, 18212344, 18326031, 18707149, 19651622 and 25 more].
MAPKAPK2 has its phosphorylation controlled by MAPK1 [PMID 8846784, 12171911, 15271996, 15629715, 15632108, 16278218 and 31 more]; MAPK14 [PMID 8846784, 9169478, 9528766, 10066828, 12171911, 15271996 and 34 more].
MAPKAPK2 has its state changed by MAPK14 [PMID 8622688, 8626550, 8774846, 8846784, 9169478, 9393975 and 43 more].